OptFlux repository model iTO977: Pyruvate Metabolism
Organism: Saccharomyces cerevisiae S288C
1 reaction and 2 genes.

1. (S)-Lactate:ferricytochrome-c 2-oxidoreductase (r815)
   2 ferricytochrome c [mitochondrion] + L-Lactate_C3H6O3 [cytoplasm] => pyruvate_C3H4O3 [cytoplasm] + 2 ferrocytochrome c [mitochondrion]
   Genes: CYC1 and CYB2